Possible Homo sapiens genes, matched automatically to the figure's text: PRKAG2, PRKAG3, AKT1, AKT2, AKT3, CDK7, PRKAA1, PRKAA2, EIF4EBP1, PIK3R4, MAPKAP1, CDK14, PIK3R5, CDK17, PRKAB1, PIK3R6, RPTOR, MTOR, RICTOR, MLST8, CDK8, CDK9, CDK19, CDK20, PIK3CA, PRKAB2, PRKAG1, CDK18, CDK12, CDK4, CDK5, CDK6, CDK15, CDKL5, CDK11A, CDK10, CDK13, CDKL4, CDKL3, CDK16, CDK2, CDK3, PIK3R3, CDKL2, PIK3CD, CDKL1, CDK1, CDK11B, PIK3CB, PIK3CG

Caption: Activation of PI3K/AKT pathway can stimulate mTORC1, meanwhile mTORC1are negatively regulated by AMPK. Activation of mTORC1 upregulates CDK and phosphorylates S6K1 and 4EBP1, modulating cellular growth, autophagy, and apoptosis process. Additionally, PI3K is also the upstream controller of mTORC2, activation of which phosphorylates AKT, forming a positive feedback to enhance the signal. Moreover, activation of mTOR2 is involved in insulin sensitivity and cytoskeletal reorganization.
Paper: mTOR: An attractive therapeutic target for osteosarcoma?. Liu Ding, et al. Oncotarget. 2016 Aug 2;7(31):50805-50813. PMC5226621, F1
Pathway figure: mTOR: An attractive therapeutic target for osteosarcoma?
